Cefotetan Drug Metabolism Action Pathway (SMP0143710)

Organism: Homo sapiens
Category: Metabolite Pathway / Drug Action

Compounds and other labels in the diagram
Cefotetan